Type: protein
Organism: Homo sapiens

Targets:
- [this protein] up-regulates CLTC by binding. PMID 16491119
- [this protein] up-regulates CLTCL1 by binding. PMID 16491119

Regulator: PICALM
Identifier: Q13492
Protein name: Phosphatidylinositol-binding clathrin assembly protein